Ortholog: Fc receptor-like protein 6
KEGG ortholog K17273
Symbol: FCRL6

Functional classification:
- KEGG Orthology (KO) > Brite Hierarchies > Protein families: signaling and cellular processes > Exosome
- Exosome > Exosomal proteins > Exosomal proteins of microglial cells

Genes in model organisms:
- Homo sapiens (human): FCRL6
- Mus musculus (house mouse): Fcrl6
- Rattus norvegicus (rat): Fcrl6

References:
- Wilson TJ et al. FcRL6, a new ITIM-bearing receptor on cytolytic cells, is broadly expressed by lymphocytes following HIV-1 infection. Blood 109:3786-93 (2007) PMID:17213291
